Fructose and mannose metabolism in Xanthomonas oryzae
Subsystem of Konduru2020 - Genome-scale metabolic reconstruction and in silico analysis of rice leaf blight pathogen, Xanthomonas oryzae (BioModels MODEL1912100001), a genome-scale metabolic model of Xanthomonas oryzae. It holds 6 reactions and 9 genes.

1. FRU6PT, EC 2.7.1.4
   ATP + D-Fructose ⇌ ADP + beta-D-Fructose 6-phosphate + H+  (cytosol or cell or cytosol)
   Genes: XOO2071

2. PFK1, EC 2.7.1.90
   beta-D-Fructose 6-phosphate + Diphosphate ⇌ beta-D-Fructose 1,6-bisphosphate + H+ + Phosphate  (cytosol or cell or cytosol)
   Genes: XOO0962

3. BFBPGPL, EC 4.1.2.13
   beta-D-Fructose 1,6-bisphosphate ⇌ Dihydroxyacetone phosphate + D-glyceraldehyde 3-phosphate  (cytosol or cell or cytosol)
   Genes: XOO3412

4. Mannose 1 phosphate guanylyltransferase, EC 2.7.7.13
   GTP + H+ + D-Mannose 1-phosphate → GDP-D-mannose + Diphosphate  (cytosol or cell or cytosol)
   Genes: XOO0796

5. PTSP1, EC 2.7.1.69
   D-Fructose + Protein N(pi)-phospho-L-histidine ⇌ D-Fructose 1-phosphate + 2 H+ + Protein-L-histidine  (cytosol or cell or cytosol)
   Genes: XOO1279 or XOO1282 or XOO2810 or XOO2812

6. Fructose-1-phosphate kinase, EC 2.7.1.56
   ATP + D-Fructose 1-phosphate → ADP + D-Fructose 1,6-bisphosphate + H+  (cytosol or cell or cytosol)
   Genes: XOO2811